MNXR186962: ent-7alpha-hydroxykaur-16-en-19-oate monooxygenase

Reaction: gibberellin A12 aldehyde + Flavin + 2 H2O = Reduced flavin + ent-7alpha-hydroxykaur-16-en-19-oate + O2
Not balanced or not checked.
Compounds:
- gibberellin A12 aldehyde (MNXM525869; chebi:57432), C20H27O3, charge -1, SMILES C=C1C[C@]23C[C@H]1CC[C@H]2[C@]1(C)CCC[C@@](C)(C(=O)[O-])[C@H]1[C@@H]3C=O
- Flavin (MNXM729101; seedM:cpd11630), C12H9N4O2*, charge 0, SMILES [*]N1C2=CC(C)=C(C)C=C2N=C2C(=O)NC(=O)N=C21
- H2O (WATER; mnx:WATER), H2O, charge 0, SMILES [H]O[H]
- Reduced flavin (MNXM728242; seedM:cpd21035), C12H11N4O2*, charge 0, SMILES [*]N1C2=CC(C)=C(C)C=C2NC2C(=O)NC(=O)N=C21
- ent-7alpha-hydroxykaur-16-en-19-oate (MNXM731920; chebi:57298), C20H29O3, charge -1, SMILES C=C1C[C@]23C[C@H]1CC[C@H]2[C@]1(C)CCC[C@@](C)(C(=O)[O-])[C@H]1C[C@@H]3O
- O2 (MNXM735438; chebi:15379), O2, charge 0, SMILES O=O

The same reaction in each source database:
- ModelSEED rxn46597 (ent-7alpha-hydroxykaur-16-en-19-oate monooxygenase): O2 + (-)-Kaur-16-en-7beta-ol-19-oic acid + Reduced flavin = 2 H2O + H+ + Gibberellin A12 aldehyde + Flavin
